The activation of an intracellular channel promotes the trafficking and secretion of a cytokine
Revealing the secrets of secretion. Antony Galione, et al. eLife. 2018;7:e43512. PMC6269119, Figure 1

The binding of lipopolysaccharides (LPS) to toll-like receptors (TLR4) on the surface of a macrophage leads to the synthesis of the cytokine CCL2 (pale blue disks) and the ion channel TRPML2 in the nucleus and the rough endoplasmic reticulum (rER). CCL2 is then trafficked to the Golgi apparatus (TGN) and onwards inside vesicles (black circles) to the early endosome (EE) and the recycling endosome (RE), before it is secreted by the cell. This secretory pathway involves the vesicles being formed in a fission process, and then fusing with the next compartment in the pathway. The ion channel TRPML2 allows the passage of calcium ions (Ca2+) across the membranes of the compartments (blue arrows). This results in fluxes of vesicular Ca2+, which are thought to participate in the control of both the fission and fusion of transport vesicles, including the final step that sees CCL2 released into the environment. TRPML2 does not work in highly acidic conditions (deep red), so late endosomes and lysosomes (LE/LY) are unlikely to be regulated by this channel. However, early endosomes (EE) and recycling endosomes (RE) are less acidic (pale red and blue), and they may be hosting this cytokine. The vesicles that fuse with the external membrane of the macrophage to secrete CCL2 are therefore likely to be of endosomal origin, rather than specialized secretory granules. When added to macrophages, the small molecule ML2-SA1 (top) selectively opens TRPML2 channels – as assessed by electrical measurements on endosomes (left of figure) – and promotes CCL2 secretion.

Possible Homo sapiens genes, matched automatically to the figure's text: TLR4, CCL2, 107966124
